Reaction: ATP + D-Glucose <-> ADP + D-Glucose 6-phosphate (SABIO-RK) (part 1 of 3)

Acer pseudoplatanus: glucokinase (EC 2.7.1.2). Source: A novel sucrose synthase pathway for sucrose degradation in cultured sycamore cells (PMID 16664934).
  forward direction; tissue cell suspension culture; pH 7, 25 °C; concentration(D-Glucose) 0.002 M, Km(ATP) 3e-05 M, Vmax 2e-06 mol s^-1 g^-1, concentration(ATP) 0 to 0.0005 M
Aeropyrum pernix: glucokinase (EC 2.7.1.2), glk (Q9YA47). Source: The First Archael ATP-Dependent Glucokinase, from the Hyperthermophilic Crenarchaeon Aeropyrum pernix, Represents a Monomeric, Extremely Thermophilic ROK Glucokinase with Broad Hexose Specificity (PMID 12374829).
  forward direction; rate law Michaelis-Menten; pH 6.2, 90 °C; kcat 23 s^-1, Vmax 0.0005833 katal g^-1, Km(ATP) 0.00042 M, concentration(D-Glucose) 0.005 M, concentration(unknown compound) 0.002 mg/ml, concentration(ATP) 0.002 M, kcat/Km(D-Glucose) 5.3e+05 M^-1 s^-1, Km(D-Glucose) 4.4e-05 M
Asterias amurensis: hexokinase (EC 2.7.1.1).
  forward direction; pH 7.4, 21 °C; Km(D-Glucose) 4.5e-05 M, concentration(D-Glucose) 0 to 0.01 M, specific enz. activity 0.002467 mol s^-1 g^-1, Km(ATP) 0.0003 M, concentration(ATP) 0 to 0.002 M
Asterias amurensis: hexokinase (EC 2.7.1.1). Source: Purification and properties of hexokinase from the starfish, Asterias amurensis (PMID 893376).
  forward direction; tissue pyloric cecum; rate law Mixed product inhibition; pH 7.4, 21 °C; concentration(ATP) 0.002 M, Ki(D-Glucose 6-phosphate) 0.00013 M, concentration(D-Glucose) 5e-05 to 0.0001 M, concentration(D-Glucose 6-phosphate) 0 to 0.00024 M, Ki(D-Glucose 6-phosphate) 9e-05 M
  forward direction; tissue pyloric cecum; rate law Competitive product inhibition; pH 7.4, 21 °C; concentration(ATP) 0.0003 to 0.0006 M, Ki(D-Glucose 6-phosphate) 7e-05 M, concentration(D-Glucose 6-phosphate) 0 to 0.00024 M, concentration(D-Glucose) 0.01 M
  forward direction; tissue pyloric cecum; rate law Mixed product inhibition; pH 7.4, 21 °C; Ki(ADP) 0.0038 M, concentration(ATP) 0.002 M, Ki(ADP) 0.0015 M, concentration(D-Glucose) 5e-05 to 0.0001 M, concentration(ADP) 0 to 0.004 M
  forward direction; tissue pyloric cecum; rate law Mixed product inhibition; pH 7.4, 21 °C; concentration(ATP) 0.0003 to 0.0006 M, concentration(D-Glucose) 0.01 M, Ki(ADP) 0.002 M, Ki(ADP) 0.0014 M, concentration(ADP) 0 to 0.0016 M
Bacteroides fragilis: hexokinase (EC 2.7.1.1), Q64YW5. Source: Characterization of the RokA and HexA broad-substrate-specificity hexokinases from Bacteroides fragilis and their role in hexose and N-acetylglucosamine utilization (PMID 15659667).
  forward direction; pH 7; Km(D-Glucose) 0.00058 M, Vmax 0.00115 mol s^-1 g^-1, concentration(ATP) 0.0005 M
  forward direction; pH 7; Km(ATP) 0.00023 M, concentration(D-Glucose) 0.0067 M, Vmax 0.00115 mol s^-1 g^-1
Bos taurus: hexokinase (EC 2.7.1.1), HK1 (P27595). Source: A study of three enzymes acting on glucose in the lens of different species (PMID 6048806).
  forward direction; tissue lens; rate law Michaelis-Menten; pH 7.4; concentration(ATP) 0.004 M, Km(D-Glucose) 0.00012 M, concentration(D-Glucose) 8e-05 to 0.001 M
Botrytis cinerea: hexokinase (EC 2.7.1.1), hxk (A1Z0M7). Source: The Botrytis cinerea hexokinase, Hxk1, but not the glucokinase, Glk1, is required for normal growth and sugar metabolism, and for pathogenicity on fruits (PMID 17660443).
  forward direction; tissue mycelium; recombinant; pH 7.5; Km(D-Glucose) 0.000132 ± 1.9e-05 M, Vmax 0.0575 ± 0.01033 mol s^-1 g^-1, concentration(D-Glucose) 0.001 M, concentration(ATP) 0.002 M
Botrytis cinerea: glucokinase (EC 2.7.1.2), glk (A1Z0M6). Source: The Botrytis cinerea hexokinase, Hxk1, but not the glucokinase, Glk1, is required for normal growth and sugar metabolism, and for pathogenicity on fruits (PMID 17660443).
  forward direction; tissue mycelium; recombinant; pH 7.5; Km(D-Glucose) 4.8e-05 ± 1.2e-05 M, concentration(D-Glucose) 0.001 M, concentration(ATP) 0.002 M, Vmax 0.0715 ± 0.005833 mol s^-1 g^-1
Candida albicans: hexokinase (EC 2.7.1.1), HXK1 (Q59RW5). Source: Identification and characterization of the genes for N-acetylglucosamine kinase and N-acetylglucosamine-phosphate deacetylase in the pathogenic fungus Candida albicans (PMID 11298769).
  forward direction; recombinant; pH 7.5, 37 °C; concentration(unknown compound) 0.1 mg/ml, Km(D-Glucose) 0.0004285 M, concentration(D-Glucose) 0 to 0.001 M, concentration(ATP) 0.001 M
Drosophila melanogaster: hexokinase (EC 2.7.1.1). Source: Multiple forms of Drosophila hexokinase. Purification, biochemical and immunological characterization (PMID 6768723).
  forward direction; rate law Michaelis-Menten; pH 8, 25 °C; concentration(D-Glucose) 2.5e-05 to 0.01 M, Km(D-Glucose) 0.0003 M, concentration(ATP) 5e-05 to 0.001 M
  forward direction; rate law Michaelis-Menten; pH 8, 25 °C; Km(D-Glucose) 0.00018 M, concentration(ATP) 5e-05 to 0.001 M, concentration(D-Glucose) 2.5e-05 to 0.01 M
  forward direction; rate law Michaelis-Menten; pH 8, 25 °C; concentration(ATP) 5e-05 to 0.001 M, Km(D-Glucose) 9e-05 M, concentration(D-Glucose) 2.5e-05 to 0.01 M
  forward direction; rate law Michaelis-Menten; pH 8, 25 °C; Km(ATP) 0.00025 M, concentration(ATP) 0 to 0.01 M, concentration(D-Glucose) 5e-05 to 0.001 M
  forward direction; rate law Michaelis-Menten; pH 8, 25 °C; concentration(ATP) 0 to 0.01 M, concentration(D-Glucose) 5e-05 to 0.001 M, Km(ATP) 0.00035 M
  forward direction; rate law Michaelis-Menten; pH 8, 25 °C; concentration(D-Glucose) 5e-05 to 0.001 M, concentration(ATP) 0 to 0.01 M, Km(ATP) 0.0005 M
Entamoeba histolytica: hexokinase (EC 2.7.1.1), HXK1 (Q27647). Source: Differences in substrate specificity and kinetic properties of the recombinant hexokinases HXK1 and HXK2 from Entamoeba histolytica (PMID 10613700).
  forward direction; rate law Michaelis-Menten; recombinant; pH 8, 30 °C; concentration(unknown compound) 0.001 mg/ml, Km(D-Glucose) 6.7e-05 ± 6e-06 M, kcat 200 ± 1.2 s^-1, concentration(D-Glucose) 0.005 M, concentration(ATP) 0.002 M
  forward direction
  forward direction; rate law Michaelis-Menten; recombinant; pH 8, 30 °C; Vmax 0.003933 katal g^-1, kcat 284 s^-1, concentration(unknown compound) 0.001 mg/ml, concentration(ATP) 0.002 M, Km(D-Glucose) 5.9e-05 M, concentration(D-Glucose) 0.005 M
  forward direction; rate law Michaelis-Menten; recombinant; pH 8, 30 °C; concentration(unknown compound) 0.001 mg/ml, Km(ATP) 0.000183 M, concentration(D-Glucose) 0.005 M, concentration(ATP) 0.002 M
  forward direction; inhibited by AMP; rate law Competitive inhibition; recombinant; pH 8, 30 °C; concentration(AMP) 2e-06 to 5e-06 M, concentration(unknown compound) 0.001 mg/ml, Ki(AMP) 6.5e-07 M, concentration(D-Glucose) 0.005 M, concentration(ATP) 0.002 M
  forward direction; rate law Competitive product inhibition; recombinant; pH 8, 30 °C; concentration(D-Glucose) 0.005 M, Ki(ADP) 3.6e-05 M, concentration(unknown compound) 0.001 mg/ml, concentration(ATP) 0.002 M, concentration(ADP) 2e-05 to 7e-05 M
Entamoeba histolytica: hexokinase (EC 2.7.1.1), HXK2 (Q27648). Source: Differences in substrate specificity and kinetic properties of the recombinant hexokinases HXK1 and HXK2 from Entamoeba histolytica (PMID 10613700).
  forward direction; rate law Michaelis-Menten; recombinant; pH 8, 30 °C; concentration(D-Glucose) 0.005 M, concentration(unknown compound) 0.001 mg/ml, kcat 189 ± 1.9 s^-1, concentration(ATP) 0.002 M, Km(D-Glucose) 3.3e-05 ± 1e-05 M
  forward direction; rate law Michaelis-Menten; recombinant; pH 8, 30 °C; concentration(unknown compound) 0.001 mg/ml, Vmax 0.00325 katal g^-1, concentration(D-Glucose) 0.005 M, concentration(ATP) 0.002 M, Km(D-Glucose) 4.7e-05 M, kcat 237 s^-1
  forward direction; rate law Michaelis-Menten; recombinant; pH 8, 30 °C; Km(ATP) 0.000654 M, concentration(ATP) 0.002 M, concentration(D-Glucose) 0.005 M, concentration(unknown compound) 0.001 mg/ml
  forward direction; inhibited by AMP; rate law Competitive inhibition; recombinant; pH 8, 30 °C; Ki(AMP) 3.1e-05 M, concentration(unknown compound) 0.001 mg/ml, concentration(ATP) 0.002 M, concentration(AMP) 1e-05 to 6e-05 M, concentration(D-Glucose) 0.005 M
  forward direction; rate law Competitive product inhibition; recombinant; pH 8, 30 °C; concentration(ADP) 9e-05 to 0.0004 M, concentration(unknown compound) 0.001 mg/ml, Ki(ADP) 0.000193 M, concentration(ATP) 0.002 M, concentration(D-Glucose) 0.005 M
Escherichia coli: glucokinase (EC 2.7.1.2), glk (P0A6V8). Source: Identifying latent enzyme activities: substrate ambiguity within modern bacterial sugar kinases (PMID 15157072).
  forward direction; rate law Michaelis-Menten; recombinant; pH 7.6, 25 °C; Km(D-Glucose) 7.6e-05 M, kcat/Km(D-Glucose) 5.4e+06 M^-1 s^-1, kcat 410 s^-1
  forward direction; rate law Michaelis-Menten; recombinant; pH 7.6, 25 °C; kcat 410 s^-1, Km(ATP) 0.00026 M
Escherichia coli: glucokinase (EC 2.7.1.2), glk (P0A6V8). Source: Molecular characterization of glucokinase from Escherichia coli K-12 (PMID 9023215).
  forward direction; rate law Michaelis-Menten; recombinant; pH 7.65; concentration(D-Glucose) 0.005 M, concentration(ATP) 0.0002 to 0.02 M, Km(ATP) 0.00376 M, Vmax 0.002643 katal g^-1
  forward direction; rate law Michaelis-Menten; recombinant; pH 7.65; concentration(ATP) 0.0075 M, concentration(D-Glucose) 2e-05 to 0.005 M, Vmax 0.002643 katal g^-1, Km(D-Glucose) 0.00078 M
Escherichia coli: fructokinase (EC 2.7.1.4), mak (P23917). Source: Identifying latent enzyme activities: substrate ambiguity within modern bacterial sugar kinases (PMID 15157072).
  forward direction; rate law Michaelis-Menten; recombinant; pH 7.6, 25 °C; kcat/Km(D-Glucose) 200 M^-1 s^-1, kcat 12 s^-1, Km(D-Glucose) 0.059 M
  forward direction; rate law Michaelis-Menten; recombinant; pH 7.6, 25 °C; kcat 12 s^-1, Km(ATP) 0.012 M
Escherichia coli: allose kinase (EC 2.7.1.55), alsK (P32718). Source: Divergent evolution of function in the ROK sugar kinase superfamily: role of enzyme loops in substrate specificity (PMID 17979299).
  forward direction
  forward direction; rate law Michaelis-Menten; recombinant; pH 7.6, 25 °C; kcat/Km(D-Glucose) 340 ± 30 M^-1 s^-1, Km(D-Glucose) 0.029 ± 0.002 M, concentration(ATP) 0.0075 M, kcat 10 ± 0.2 s^-1
  forward direction; rate law Michaelis-Menten; recombinant; pH 7.6, 25 °C; concentration(ATP) 0.005 to 0.025 M, Km(ATP) 0.0054 ± 0.0005 M, kcat 10 ± 0.2 s^-1
Escherichia coli: N-acetylglucosamine kinase (EC 2.7.1.59), nagK (P75959). Source: Identifying latent enzyme activities: substrate ambiguity within modern bacterial sugar kinases (PMID 15157072).
  forward direction; rate law Michaelis-Menten; recombinant; pH 7.6, 25 °C; kcat/Km(D-Glucose) 2400 M^-1 s^-1, kcat 9.2 s^-1, Km(D-Glucose) 0.0038 M
  forward direction; rate law Michaelis-Menten; recombinant; pH 7.6, 25 °C; kcat 9.2 s^-1, Km(ATP) 0.0034 M
Escherichia coli: N-acylmannosamine kinase (EC 2.7.1.60), nanK (P45425). Source: Identifying latent enzyme activities: substrate ambiguity within modern bacterial sugar kinases (PMID 15157072).
  forward direction; rate law Michaelis-Menten; recombinant; pH 7.6, 25 °C; kcat 9.1 s^-1, kcat/Km(D-Glucose) 510 M^-1 s^-1, Km(D-Glucose) 0.018 M
  forward direction; rate law Michaelis-Menten; recombinant; pH 7.6, 25 °C; kcat 9.1 s^-1, Km(ATP) 0.0029 M
Escherichia coli: N-acylmannosamine kinase (EC 2.7.1.60), nanK (P45425). Source: Divergent evolution of function in the ROK sugar kinase superfamily: role of enzyme loops in substrate specificity (PMID 17979299).
  forward direction; rate law Michaelis-Menten; recombinant; pH 7.6, 25 °C; kcat/Km(D-Glucose) 1100 ± 100 M^-1 s^-1, concentration(ATP) 0.0075 M, Km(D-Glucose) 0.02 ± 0.001 M, kcat 22 ± 0.5 s^-1
  forward direction; rate law Michaelis-Menten; recombinant; pH 7.6, 25 °C; concentration(ATP) 0.005 to 0.025 M, kcat 22 ± 0.5 s^-1, Km(ATP) 0.0012 ± 0.0001 M
  forward direction
Gallus gallus: hexokinase (EC 2.7.1.1). Source: Insulin effects on brain energy metabolism and the related hexokinase distribution (PMID 4421827).
  forward direction; tissue brain; pH 7.5, 25 °C; concentration(D-Glucose) 0 to 0.0033 M, Km(D-Glucose) 6.3e-05 M, concentration(ATP) 0.0067 M
  forward direction; tissue brain; pH 7.5, 25 °C; concentration(ATP) 0.0067 M, Km(D-Glucose) 7.7e-05 M, concentration(D-Glucose) 0 to 0.0033 M
  forward direction; tissue brain; rate law Competitive product inhibition; pH 7.5, 25 °C; Ki(D-Glucose 6-phosphate) 6e-06 M, concentration(ATP) 0.00046 to 0.00416 M, concentration(D-Glucose 6-phosphate) 0 to 2e-05 M, concentration(D-Glucose) 0.001 M
Homo sapiens: hexokinase (EC 2.7.1.1).
  forward direction; rate law Michaelis-Menten; 37 °C; concentration(Mg2+) 0.005 M, Km(D-Glucose) 6.2e-05 ± 1.4e-05 M, concentration(ATP) 0.005 M
  forward direction; rate law Competitive inhibition; pH 7.2, 37 °C; Km(ATP) 0.0006 ± 3e-05 M, Vmax 1.944e-07 to 1.667e-06 M s^-1, Ki(2,3-Bisphosphoglycerate) 0.004 M, Ki(ATP) 0.0015 M, Km(D-Glucose) 4.7e-05 ± 3e-06 M, Ki(D-Glucose 6-phosphate) 1.5e-05 M, Ki(Glucose 1,6-diphosphate) 2.2e-05 M
Homo sapiens: hexokinase (EC 2.7.1.1). Source: Kinetic studies on the inhibition of glycolytic kinases of human erythrocytes by 2,3-Diphosphoglyceric acid (PMID 4258865).
  forward direction; tissue erythrocyte; inhibited by 2,3-Bisphosphoglycerate; cofactor Mg2+; rate law Uncompetitive inhibition; pH 8, 23 °C; concentration(D-Glucose) 0.0003 to 0.001 M, Km(D-Glucose) 9.3e-05 M, Km(Mg2+) 0.0023 M, concentration(Mg2+) 0.00025 to 0.003 M, concentration(ATP) 0.001 M, concentration(2,3-Bisphosphoglycerate) 0 to 0.005 M
  forward direction; tissue erythrocyte; inhibited by 2,3-Bisphosphoglycerate; cofactor Mg2+; rate law Competitive inhibition; pH 8, 23 °C; concentration(D-Glucose) 0.001 M, Ki(2,3-Bisphosphoglycerate) 0.0055 M, concentration(Mg2+) 0.003 M, concentration(ATP) 0.00015 to 0.00075 M, Km(ATP) 0.0006 M, concentration(2,3-Bisphosphoglycerate) 0 to 0.005 M
  forward direction; tissue erythrocyte; inhibited by 2,3-Bisphosphoglycerate; cofactor Mg2+; rate law Competitive inhibition; pH 8, 23 °C; Km(ATP) 0.0022 M, concentration(D-Glucose) 0.001 M, concentration(ATP) 0.0003 to 0.002 M, concentration(Mg2+) 0.003 M, Ki(2,3-Bisphosphoglycerate) 0.004 M, concentration(2,3-Bisphosphoglycerate) 0 to 0.005 M
Homo sapiens: hexokinase (EC 2.7.1.1). Source: Purification and some properties of human erythrocyte hexokinase (PMID 953036).
  forward direction; tissue erythrocyte; inhibited by N-Acetylglucosamine; rate law Competitive inhibition; pH 7.25, 37 °C; Ki(N-Acetylglucosamine) 0.0003 to 0.0005 M, Km(ATP) 0.00057 to 0.001 M, concentration(ATP) 0.005 M, Km(D-Glucose) 4.8e-05 to 8e-05 M
Homo sapiens: hexokinase (EC 2.7.1.1), HK1 (P19367). Source: Function of interdomain alpha-helix in human brain hexokinase: covalent linkage and catalytic regulation between N- and C-terminal halves (PMID 17080299).
  forward direction; tissue brain; rate law Michaelis-Menten; recombinant; pH 8, 25 °C; Vmax 0.0008667 katal g^-1, concentration(ATP) 0.0066 M, concentration(D-Glucose) 0 to 0.001 M, Km(D-Glucose) 7.32e-05 ± 2.4e-06 M
  forward direction; tissue brain; rate law Michaelis-Menten; recombinant; pH 8, 25 °C; Km(ATP) 0.00109 ± 2e-05 M, concentration(ATP) 0 to 0.001 M, concentration(D-Glucose) 0.0033 M, Vmax 0.0008667 katal g^-1
  forward direction; tissue brain; inhibited by 1,5-Anhydro-D-glucitol 6-phosphate; rate law Competitive inhibition; recombinant; pH 8, 25 °C; concentration(ATP) 0 to 0.001 M, Vmax 0.0008667 katal g^-1, Km(ATP) 0.00109 ± 2e-05 M, Ki(1,5-Anhydro-D-glucitol 6-phosphate) 1.64e-05 ± 1.1e-06 M, concentration(D-Glucose) 0.0033 M
  forward direction; tissue brain
  forward direction; tissue brain; inhibited by 1,5-Anhydro-D-glucitol 6-phosphate
Homo sapiens: hexokinase (EC 2.7.1.1), HK1 (P19367). Source: Expression of human brain hexokinase in Escherichia coli: purification and characterization of the expressed enzyme (PMID 2043117).
  forward direction; tissue brain; rate law Michaelis-Menten; recombinant; pH 8, 28 °C; concentration(ATP) 0.005 M, Km(D-Glucose) 3.2e-05 M, Vmax 0.00097 katal g^-1
  forward direction; tissue brain; rate law Michaelis-Menten; recombinant; pH 8, 28 °C; Vmax 0.00097 katal g^-1, concentration(ATP) 0 to 0.005 M, Km(ATP) 0.0003 M
Homo sapiens: hexokinase (EC 2.7.1.1), HK1 (P19367). Source: Regulatory properties of human erythrocyte hexokinase during cell ageing (PMID 3873907).
  forward direction; tissue erythrocyte; inhibited by Reduced glutathione; rate law Competitive inhibition; pH 7.2, 30 °C; Ki(Reduced glutathione) 0.003 M
Homo sapiens: hexokinase (EC 2.7.1.1), HK1 (P19367). Source: Multiple forms of  Human Red Blood Cell Hexokinase (PMID 7061426).
  forward direction; tissue erythrocyte; pH 8.1, 37 °C; Km(ATP) 0.0006 ± 4e-05 M, concentration(D-Glucose) 0.005 M, concentration(ATP) 0.005 M, Km(D-Glucose) 4.6e-05 ± 3e-06 M
  forward direction; tissue erythrocyte; pH 8.1, 37 °C; concentration(D-Glucose) 0.005 M, Km(D-Glucose) 4.8e-05 ± 4e-06 M, concentration(ATP) 0.005 M, Km(ATP) 0.00058 ± 4e-05 M
  forward direction; tissue erythrocyte; inhibited by D-Glucose 1,6-bisphosphate; pH 7.2, 37 °C; Ki(D-Glucose 6-phosphate) 1.5e-05 ± 2e-06 M, Ki(D-Glucose 1,6-bisphosphate) 2.2e-05 ± 2e-06 M, concentration(D-Glucose) 0.0025 M, concentration(D-Glucose 6-phosphate) 0 to 7.7e-05 M, concentration(ATP) 0.00025 to 0.001 M, concentration(D-Glucose 1,6-bisphosphate) 0 to 0.0001 M
  forward direction; tissue erythrocyte; pH 8.1, 37 °C; concentration(D-Glucose) 0.005 M, concentration(ATP) 0.005 M, Km(D-Glucose) 4.7e-05 ± 3e-06 M, Km(ATP) 0.00062 ± 3e-05 M
  forward direction; tissue erythrocyte; inhibited by D-Glucose 1,6-bisphosphate; pH 7.2, 37 °C; concentration(D-Glucose 6-phosphate) 0 to 7.7e-05 M, Ki(D-Glucose 6-phosphate) 1.3e-05 ± 2e-06 M, concentration(D-Glucose) 0.0025 M, concentration(D-Glucose 1,6-bisphosphate) 0 to 0.0001 M, Ki(D-Glucose 1,6-bisphosphate) 2.2e-05 ± 2.5e-06 M
  forward direction; tissue erythrocyte; inhibited by D-Glucose 1,6-bisphosphate; pH 7.2, 37 °C; Ki(D-Glucose 1,6-bisphosphate) 2.1e-05 ± 2e-06 M, concentration(D-Glucose 1,6-bisphosphate) 0 to 0.0001 M, concentration(D-Glucose 6-phosphate) 0 to 7.7e-05 M, Ki(D-Glucose 6-phosphate) 1.5e-05 ± 2.6e-06 M, concentration(D-Glucose) 0.0025 M
Homo sapiens: hexokinase (EC 2.7.1.1), HK1 (P19367). Source: Compartmentation of hexokinase in human blood cells. Characterization of soluble and particulate enzymes (PMID 7150652).
  forward direction; tissue platelet; cofactor Mg2+; rate law Michaelis-Menten; 37 °C; Km(ATP) 0.00043 ± 6e-05 M, concentration(D-Glucose) 0.01 M, concentration(Mg2+) 0.005 M
  forward direction; tissue platelet; cofactor Mg2+; rate law Michaelis-Menten; 37 °C; concentration(Mg2+) 0.005 M, Km(ATP) 0.00052 ± 0.00022 M, concentration(D-Glucose) 0.01 M
  forward direction; tissue platelet; cofactor Mg2+; rate law Michaelis-Menten; 37 °C; Km(ATP) 0.00068 ± 0.00019 M, concentration(Mg2+) 0.005 M, concentration(D-Glucose) 0.01 M
  forward direction; tissue platelet; cofactor Mg2+; rate law Michaelis-Menten; 37 °C; concentration(D-Glucose) 0.01 M, concentration(Mg2+) 0.005 M, Km(ATP) 0.0005 to 0.00099 M
  forward direction; tissue lymphocyte; cofactor Mg2+; rate law Michaelis-Menten; 37 °C; concentration(D-Glucose) 0.01 M, Km(ATP) 0.00072 ± 0.0003 M, concentration(Mg2+) 0.005 M
  forward direction; tissue lymphocyte; cofactor Mg2+; rate law Michaelis-Menten; 37 °C; concentration(Mg2+) 0.005 M, concentration(D-Glucose) 0.01 M, Km(ATP) 0.00073 ± 0.0001 M
  forward direction; tissue lymphocyte; cofactor Mg2+; rate law Michaelis-Menten; 37 °C; concentration(Mg2+) 0.005 M, concentration(D-Glucose) 0.01 M, Km(ATP) 0.00109 ± 0.00039 M
  forward direction; tissue lymphocyte; cofactor Mg2+; rate law Michaelis-Menten; 37 °C; concentration(D-Glucose) 0.01 M, Km(ATP) 0.00125 to 0.00154 M, concentration(Mg2+) 0.005 M
  forward direction; tissue erythrocyte; cofactor Mg2+; rate law Michaelis-Menten; 37 °C; Km(ATP) 0.00071 ± 9e-05 M, concentration(D-Glucose) 0.01 M, concentration(Mg2+) 0.005 M
  forward direction; tissue platelet; cofactor Mg2+; rate law Michaelis-Menten; 37 °C; Km(D-Glucose) 6.5e-05 to 6.6e-05 M, concentration(ATP) 0.005 M, concentration(Mg2+) 0.005 M
  forward direction; tissue platelet; cofactor Mg2+; rate law Michaelis-Menten; 37 °C; concentration(ATP) 0.005 M, concentration(Mg2+) 0.005 M, Km(D-Glucose) 6.1e-05 ± 1.9e-05 M
  forward direction; tissue platelet; cofactor Mg2+; rate law Michaelis-Menten; 37 °C; concentration(ATP) 0.005 M, concentration(Mg2+) 0.005 M, Km(D-Glucose) 6.5e-05 ± 1.1e-05 M
  forward direction; tissue platelet; cofactor Mg2+; rate law Michaelis-Menten; 37 °C; concentration(ATP) 0.005 M, Km(D-Glucose) 4.6e-05 to 6.7e-05 M, concentration(Mg2+) 0.005 M
  forward direction; tissue lymphocyte; cofactor Mg2+; rate law Michaelis-Menten; 37 °C; concentration(ATP) 0.005 M, concentration(Mg2+) 0.005 M, Km(D-Glucose) 6.3e-05 ± 1.2e-05 M
  forward direction; tissue lymphocyte; cofactor Mg2+; rate law Michaelis-Menten; 37 °C; concentration(Mg2+) 0.005 M, concentration(ATP) 0.005 M, Km(D-Glucose) 4.5e-05 to 6.5e-05 M
  forward direction; tissue lymphocyte; cofactor Mg2+; rate law Michaelis-Menten; 37 °C; concentration(ATP) 0.005 M, Km(D-Glucose) 3.4e-05 ± 4e-06 M, concentration(Mg2+) 0.005 M
  forward direction; tissue lymphocyte; cofactor Mg2+; rate law Michaelis-Menten; 37 °C; Km(D-Glucose) 7.1e-05 to 7.7e-05 M, concentration(Mg2+) 0.005 M, concentration(ATP) 0.005 M
Homo sapiens: hexokinase (EC 2.7.1.1), GCK (P35557). Source: Human beta-cell glucokinase. Dual role of Ser-151 in catalysis and hexose affinity (PMID 7730377).
  forward direction; tissue pancreatic beta cell; rate law Hill Cooperativity; recombinant; pH 7.4, 30 °C; concentration(D-Glucose) 0.0001 to 0.1 M, Hill constant(D-Glucose) 0.006 ± 0.0004 M, concentration(ATP) 0.005 M, Hill coefficient(D-Glucose) 1.73 ± 0.04, Vmax 0.001333 ± 8.334e-05 katal g^-1
  forward direction; tissue pancreatic beta cell
  forward direction; tissue pancreatic beta cell; inhibited by N-Acetylglucosamine; rate law Competitive inhibition; recombinant; pH 7.5, 30 °C; Km(D-Glucose) 0.006 ± 0.0004 M, unknown(D-Glucose) 0.033, Ki(N-Acetylglucosamine) 0.0002 M
  forward direction; tissue pancreatic beta cell; inhibited by N-Acetylglucosamine
  forward direction; tissue pancreatic beta cell; rate law Competitive inhibition; recombinant; pH 7.5, 30 °C; Ki(D-Glucose 6-phosphate) 0.012 M
  forward direction; tissue kidney; rate law Michaelis-Menten; pH 7.4, 30 °C; Vmax 0.0006667 katal g^-1, Km(D-Glucose) 2.5e-05 M, concentration(ATP) 0.005 M, concentration(D-Glucose) 1e-05 to 0.001 M
  forward direction; tissue kidney; rate law Michaelis-Menten; pH 7.4, 30 °C; concentration(D-Glucose) 1e-05 to 0.001 M, Vmax 0.0006667 katal g^-1, concentration(ATP) 0.005 M, Km(D-Glucose) 3e-05 M
  forward direction; tissue pancreatic beta cell; rate law Michaelis-Menten; recombinant; pH 7.4, 30 °C; Vmax 0.001333 ± 8.334e-05 katal g^-1, concentration(ATP) 0.0001 to 0.01 M, concentration(D-Glucose) 0.1 M, Km(ATP) 0.00063 ± 9e-05 M
  forward direction; tissue kidney; rate law Michaelis-Menten; pH 7.4, 30 °C; Vmax 0.0006667 katal g^-1, Km(ATP) 1e-06 M, concentration(ATP) 0.0001 to 0.01 M, concentration(D-Glucose) 0.1 M
  forward direction; tissue kidney; rate law Competitive inhibition; pH 7.5, 30 °C; Ki(D-Glucose 6-phosphate) 4e-05 M
  forward direction; tissue kidney; rate law Competitive inhibition; pH 7.5, 30 °C; Ki(D-Glucose 6-phosphate) 7e-05 M
  forward direction; tissue kidney; rate law Michaelis-Menten; pH 7.4, 30 °C; concentration(D-Glucose) 0.1 M, Vmax 0.0006667 katal g^-1, concentration(ATP) 0.0001 to 0.01 M, Km(ATP) 8e-07 M
  forward direction; tissue kidney; rate law Michaelis-Menten; pH 7.4, 30 °C; Vmax 0.0006667 katal g^-1, concentration(ATP) 0.005 M, Km(D-Glucose) 2.9e-05 M, concentration(D-Glucose) 1e-05 to 0.001 M
  forward direction; tissue kidney; rate law Michaelis-Menten; pH 7.4, 30 °C; Km(ATP) 5e-07 M, Vmax 0.0006667 katal g^-1, concentration(D-Glucose) 0.1 M, concentration(ATP) 0.0001 to 0.01 M
Homo sapiens: hexokinase (EC 2.7.1.1), HK2 (P52789). Source: The catalytic inactivation of the N-half of human hexokinase 2 and structural and biochemical characterization of its mitochondrial conformation (PMID 29298880).
  forward direction; rate law Sequential; recombinant; 25 °C; Km(D-Glucose) 0.00021 ± 1e-05 M, Km(ATP) 0.00113 ± 8e-05 M, kcat 55.4 ± 1.5 s^-1, kcat/Km(D-Glucose) 2.64e+05 ± 7000 M^-1 s^-1, concentration(ATP) 0.0005 to 0.01 M, kcat/Km(ATP) 4.9e+04 ± 1000 M^-1 s^-1, concentration(D-Glucose) 0.0001 to 0.002 M
  forward direction; rate law Sequential; recombinant; 25 °C; concentration(ATP) 0.0002 to 0.005 M, concentration(D-Glucose) 0.0001 to 0.002 M, kcat/Km(ATP) 1.48e+05 ± 1000 M^-1 s^-1, kcat 69.7 ± 0.5 s^-1, Km(D-Glucose) 0.00017 ± 1e-05 M, Km(ATP) 0.00047 ± 2e-05 M, kcat/Km(D-Glucose) 4.1e+05 ± 3000 M^-1 s^-1
  forward direction
  forward direction; rate law Sequential; recombinant; 25 °C; kcat/Km(D-Glucose) 4.2e+04 ± 1000 M^-1 s^-1, Km(ATP) 0.00076 ± 0.00012 M, kcat 10.2 ± 0.2 s^-1, kcat/Km(ATP) 1.3e+04 ± 1000 M^-1 s^-1, concentration(D-Glucose) 0.0001 to 0.0024 M, Km(D-Glucose) 0.00024 ± 6e-05 M, concentration(ATP) 0.0004 to 0.008 M
  forward direction; rate law Sequential; recombinant; 25 °C; kcat/Km(D-Glucose) 5.7e+04 ± 3000 M^-1 s^-1, kcat 18.1 ± 1 s^-1, concentration(D-Glucose) 0.00016 to 0.0032 M, Km(ATP) 0.00048 ± 0.0001 M, concentration(ATP) 0.00024 to 0.0048 M, Km(D-Glucose) 0.00032 ± 6e-05 M, kcat/Km(ATP) 3.8e+04 ± 2000 M^-1 s^-1
  forward direction; rate law Sequential; recombinant; 25 °C; kcat 45.5 ± 2 s^-1, Km(ATP) 0.00025 ± 1e-05 M, concentration(ATP) 0.0005 to 0.01 M, kcat/Km(ATP) 1.8e+05 ± 1000 M^-1 s^-1, kcat/Km(D-Glucose) 2.51e+05 ± 8000 M^-1 s^-1, concentration(D-Glucose) 0.0001 to 0.002 M, Km(D-Glucose) 0.00018 ± 1e-05 M
  forward direction; rate law Sequential; recombinant; 25 °C; kcat/Km(ATP) 6100 ± 200 M^-1 s^-1, Km(ATP) 0.0017 ± 0.0002 M, concentration(D-Glucose) 0.0001 to 0.002 M, Km(D-Glucose) 0.00019 ± 1e-05 M, kcat 10.4 ± 0.3 s^-1, concentration(ATP) 0.0009 to 0.017 M, kcat/Km(D-Glucose) 5.5e+04 ± 2000 M^-1 s^-1
Homo sapiens: hexokinase (EC 2.7.1.1), HK3 (P52790). Source: Compartmentation of hexokinase in human blood cells. Characterization of soluble and particulate enzymes (PMID 7150652).
  forward direction; tissue granulocyte; cofactor Mg2+; rate law Michaelis-Menten; 37 °C; concentration(Mg2+) 0.005 M, Km(ATP) 0.00071 ± 0.00014 M, concentration(D-Glucose) 0.01 M
  forward direction; tissue granulocyte; cofactor Mg2+; rate law Michaelis-Menten; 37 °C; concentration(D-Glucose) 0.01 M, concentration(Mg2+) 0.005 M, Km(ATP) 0.00117 ± 0.00032 M
  forward direction; tissue granulocyte; cofactor Mg2+; rate law Michaelis-Menten; 37 °C; concentration(Mg2+) 0.005 M, concentration(D-Glucose) 0.01 M, Km(ATP) 0.00081 ± 0.00011 M
  forward direction; tissue granulocyte; cofactor Mg2+; rate law Michaelis-Menten; 37 °C; concentration(ATP) 0.005 M, Km(D-Glucose) 5.2e-05 ± 2.2e-05 M, concentration(Mg2+) 0.005 M
Homo sapiens: glucokinase (EC 2.7.1.2), GCK (P35557). Source: Stimulation of hepatocyte glucose metabolism by novel small molecule glucokinase activators (PMID 14988235).
  forward direction; tissue liver; rate law Hill Cooperativity; recombinant; pH 7.1, 22 °C; concentration(unknown compound) 6e-08 M, Hill coefficient(D-Glucose) 1.6 ± 0.03, concentration(ATP) 0.001 M, Vmax 2.05e-07 ± 7.5e-09 katal l^-1, concentration(D-Glucose) 0 to 0.1 M, S_half(D-Glucose) 0.0057 ± 8e-05 M
  forward direction; tissue liver; activated by 6-[(3isobutoxy-5-isopropoxybenzoyl)amino]nicotinic acid; rate law Hill Cooperativity; recombinant; pH 7.1, 22 °C; concentration(D-Glucose) 0 to 0.1 M, Vmax 2.033e-07 ± 1.25e-08 katal l^-1, Hill coefficient(D-Glucose) 1.8 ± 0.02, S_half(D-Glucose) 0.0027 ± 0.00011 M, concentration(ATP) 0.001 M, concentration(unknown compound) 6e-08 M, concentration(6-[(3isobutoxy-5-isopropoxybenzoyl)amino]nicotinic acid) 1e-06 M
  forward direction; tissue liver; activated by 6-[(3isobutoxy-5-isopropoxybenzoyl)amino]nicotinic acid; rate law Hill Cooperativity; recombinant; pH 7.1, 22 °C; concentration(D-Glucose) 0 to 0.1 M, concentration(6-[(3isobutoxy-5-isopropoxybenzoyl)amino]nicotinic acid) 1e-05 M, Vmax 2.067e-07 ± 9.667e-09 katal l^-1, concentration(unknown compound) 6e-08 M, Hill coefficient(D-Glucose) 2 ± 0.03, S_half(D-Glucose) 0.0014 ± 8e-05 M, concentration(ATP) 0.001 M
  forward direction; tissue liver; activated by 5-({3-isopropoxy-5-[2-(3-thienyl)ethoxy]benzoyl}amino)-1,3,4-thiadiazole-2-carboxylic acid; rate law Hill Cooperativity; recombinant; pH 7.1, 22 °C; Vmax 1.8e-07 ± 8.667e-09 katal l^-1, concentration(unknown compound) 6e-08 M, S_half(D-Glucose) 0.0014 ± 4e-05 M, Hill coefficient(D-Glucose) 1.8 ± 0.04, concentration(ATP) 0.001 M, concentration(D-Glucose) 0 to 0.1 M, concentration(5-({3-isopropoxy-5-[2-(3-thienyl)ethoxy]benzoyl}amino)-1,3,4-thiadiazole-2-carboxylic acid) 1e-06 M
  forward direction; tissue liver; activated by 5-({3-isopropoxy-5-[2-(3-thienyl)ethoxy]benzoyl}amino)-1,3,4-thiadiazole-2-carboxylic acid; rate law Hill Cooperativity; recombinant; pH 7.1, 22 °C; S_half(D-Glucose) 0.0005 ± 2e-05 M, concentration(D-Glucose) 0 to 0.1 M, Vmax 1.717e-07 ± 1.3e-08 katal l^-1, concentration(unknown compound) 6e-08 M, concentration(ATP) 0.001 M, Hill coefficient(D-Glucose) 1.6 ± 0.03, concentration(5-({3-isopropoxy-5-[2-(3-thienyl)ethoxy]benzoyl}amino)-1,3,4-thiadiazole-2-carboxylic acid) 1e-05 M
  forward direction; tissue liver; rate law Michaelis-Menten; recombinant; pH 7.1, 22 °C; Km(ATP) 0.00026 ± 7e-06 M, Vmax 2.05e-07 ± 7.5e-09 katal l^-1, concentration(unknown compound) 6e-08 M, concentration(D-Glucose) 0.1 M
  forward direction; tissue liver; activated by 6-[(3isobutoxy-5-isopropoxybenzoyl)amino]nicotinic acid; rate law Michaelis-Menten; recombinant; pH 7.1, 22 °C; Vmax 2.033e-07 ± 1.25e-08 katal l^-1, Km(ATP) 0.00014 ± 3e-06 M, concentration(6-[(3isobutoxy-5-isopropoxybenzoyl)amino]nicotinic acid) 1e-06 M, concentration(D-Glucose) 0.1 M, concentration(unknown compound) 6e-08 M
  forward direction; tissue liver; activated by 6-[(3isobutoxy-5-isopropoxybenzoyl)amino]nicotinic acid; rate law Michaelis-Menten; recombinant; pH 7.1, 22 °C; Km(ATP) 0.00013 ± 6e-06 M, concentration(unknown compound) 6e-08 M, Vmax 2.067e-07 ± 9.667e-09 katal l^-1, concentration(D-Glucose) 0.1 M, concentration(6-[(3isobutoxy-5-isopropoxybenzoyl)amino]nicotinic acid) 1e-05 M
Homo sapiens: glucokinase (EC 2.7.1.2), GCK (P35557). Source: Insights into the structure and regulation of glucokinase from a novel mutation (V62M), which causes maturity-onset diabetes of the young (PMID 15677479).
  forward direction; tissue pancreatic beta cell; rate law Hill Cooperativity; recombinant; pH 7.4, 30 °C; S_half(D-Glucose) 0.00755 ± 0.00023 M, concentration(D-Glucose) 0 to 0.1 M, kcat 62.3 ± 4.75 s^-1, Hill coefficient(D-Glucose) 1.74 ± 0.04, concentration(ATP) 0.005 M, concentration(unknown compound) 4.04e-05 ± 2.1e-06 M
  forward direction; tissue pancreatic beta cell
  forward direction; tissue pancreatic beta cell; rate law Michaelis-Menten; recombinant; pH 7.4, 30 °C; Km(ATP) 0.00041 ± 0.00033 M, concentration(ATP) 0 to 0.005 M, concentration(D-Glucose) 0.1 M, concentration(unknown compound) 4.04e-05 ± 2.1e-06 M, kcat 62.3 ± 4.75 s^-1
Homo sapiens: glucokinase (EC 2.7.1.2), GCK (P35557). Source: Structure-function analysis of the alpha5 and the alpha13 helices of human glucokinase: description of two novel activating mutations (PMID 15987895).
  forward direction; tissue pancreas; rate law Hill Cooperativity; recombinant; pH 7.4, 30 °C; Vmax 0.0003317 ± 3.333e-05 mol s^-1 g^-1, S_half(D-Glucose) 0.00752 ± 0.00031 M, Hill coefficient(D-Glucose) 1.65 ± 0.04, concentration(ATP) 0.005 M, concentration(D-Glucose) 0.0005 to 0.1 M
  forward direction; tissue pancreas
  forward direction; tissue pancreas; rate law Michaelis-Menten; recombinant; pH 7.4, 30 °C; concentration(D-Glucose) 0.1 M, Vmax 0.0003317 ± 3.333e-05 mol s^-1 g^-1, concentration(ATP) 0.0001 to 0.005 M, Km(ATP) 0.00041 ± 3e-05 M
Homo sapiens: glucokinase (EC 2.7.1.2), GCK (P35557). Source: Sugar specificity of human beta-cell glucokinase: Correlation of molecular models with kinetic measurements (PMID 7742312).
  forward direction; tissue pancreatic beta cell; rate law Hill Cooperativity; recombinant; pH 7.5, 30 °C; Hill coefficient(D-Glucose) 1.78 ± 0.04, kcat 66.4 s^-1, Vmax 0.001333 mol s^-1 g^-1, Hill constant(D-Glucose) 0.00603 ± 0.00034 M, concentration(ATP) 0.001 M
  forward direction; tissue pancreatic beta cell; inhibited by N-Acetyl-D-glucosamine; rate law Competitive inhibition; recombinant; pH 7.5, 30 °C; Km(D-Glucose) 0.00603 ± 0.00034 M, Hill coefficient(D-Glucose) 1.78 ± 0.04, concentration(ATP) 0.001 M, kcat 66.4 s^-1, Vmax 0.001333 mol s^-1 g^-1, Ki(N-Acetyl-D-glucosamine) 0.0002 M
  forward direction; tissue pancreatic beta cell; inhibited by alpha-D-Mannoheptulopyranose; rate law Competitive inhibition; recombinant; pH 7.5, 30 °C; kcat 66.4 s^-1, Km(D-Glucose) 0.00603 ± 0.00034 M, Hill coefficient(D-Glucose) 1.78 ± 0.04, Ki(alpha-D-Mannoheptulopyranose) 0.00076 M, concentration(ATP) 0.001 M, Vmax 0.001333 mol s^-1 g^-1
  forward direction; tissue pancreatic beta cell; recombinant; pH 7.5, 30 °C; concentration(D-Glucose) 0.1 M, Km(ATP) 0.00063 M, concentration(ATP) 0 to 0.001 M, Vmax 0.001333 mol s^-1 g^-1
Homo sapiens: glucokinase (EC 2.7.1.2), GCK (P35557). Source: Site-directed mutagenesis studies on the determinants of sugar specificity and cooperative behavior of human ß-cell Glucokinase (PMID 7961659).
  forward direction; tissue pancreatic beta cell; rate law Hill Cooperativity; recombinant; 30 °C; concentration(D-Glucose) 0.0001 to 0.1 M, kcat/Km(D-Glucose) 1.11e+04 M^-1 s^-1, Hill constant(D-Glucose) 0.006 ± 0.0004 M, kcat 66.7 ± 8.3 s^-1, Hill coefficient(D-Glucose) 1.73 ± 0.04
  forward direction; tissue pancreatic beta cell
  forward direction; tissue pancreatic beta cell; inhibited by N-Acetylglucosamine; rate law Competitive inhibition; recombinant; 30 °C; Km(D-Glucose) 0.006 ± 0.0004 M, Ki(N-Acetylglucosamine) 0.0002 ± 0.00022 M, kcat 66.4 ± 8.3 s^-1
  forward direction; tissue pancreatic beta cell; inhibited by alpha-D-Mannoheptulopyranose; rate law Competitive inhibition; recombinant; 30 °C; kcat 66.4 ± 8.3 s^-1, Km(D-Glucose) 0.006 ± 0.0004 M, Ki(alpha-D-Mannoheptulopyranose) 0.0008 ± 4e-05 M
  forward direction; tissue pancreatic beta cell; inhibited by alpha-D-Mannoheptulopyranose
  forward direction; tissue pancreatic beta cell; inhibited by N-Acetylglucosamine
  forward direction; tissue pancreatic beta cell; rate law Hill Cooperativity; recombinant; 30 °C; Hill coefficient(ATP) 1.73 ± 0.04, Hill constant(ATP) 0.00063 ± 9e-05 M, kcat 66.7 ± 8.3 s^-1